Relations between molecules in a Homo sapiens pathway from HumanCyc.
The pairs below are inferred automatically from reactions and complexes. Any citations are for those, not for the pair itself.

- alpha,alpha-trehalose is consumed under control of TREH [PMID 1697585, 3227291, 4737205, 5104075, 6466686, 9427547 and 1 more].
- D-glucopyranose is consumed under control of GCK [PMID 8325892]; HK1 [PMID 1637300]; HK2 [PMID 2177945, 21177945]; HK3 [PMID 21072205]; HKDC1.
- alpha,alpha-trehalose is used to produce beta-D-glucose; alpha-D-glucose [PMID 1697585, 3227291, 4737205, 5104075, 6466686, 9427547].
- D-glucopyranose is used to produce D-glucopyranose 6-phosphate.
- GCK controls production of D-glucopyranose 6-phosphate [PMID 8325892].
- HK1 controls production of D-glucopyranose 6-phosphate [PMID 1637300].
- HK2 controls production of D-glucopyranose 6-phosphate [PMID 2177945, 21177945].
- HK3 controls production of D-glucopyranose 6-phosphate [PMID 21072205].
- HKDC1 controls production of D-glucopyranose 6-phosphate.
- TREH controls production of beta-D-glucose [PMID 9427547]; alpha-D-glucose [PMID 1697585, 3227291, 4737205, 5104075, 6466686, 9427547].

Genes (6): GCK, HK1, HK2, HK3, HKDC1, TREH
Small molecules (5): D-glucopyranose; D-glucopyranose 6-phosphate; alpha,alpha-trehalose; alpha-D-glucose; beta-D-glucose

Pathway: trehalose degradation